CDP-diacylglycerol biosynthesis in Vibrio parahaemolyticus serotype O3:K6 (strain RIMD 2210633)

Class: Phospholipid metabolism

Sub-pathway: CDP-diacylglycerol from sn-glycerol 3-phosphate
Step 1 of 3: Glycerol-3-phosphate acyltransferase, gene plsB (VP2947), UniProt Q87KN0, EC 2.3.1.15
  sn-glycerol 3-phosphate + an acyl-CoA = a 1-acyl-sn-glycero-3-phosphate + CoA [RHEA:15325]
  Location: Cell inner membrane; Peripheral membrane protein; Cytoplasmic side
  Evidence for the pathway: by sequence model
